ArgR regulon
Pediococcus pentosaceus ATCC 25745, RegPrecise 3

Biological process: Arginine degradation; Arginine biosynthesis
Effector: Arginine
Regulator family: ArgR
Regulator locus tag: PEPE_0671, PEPE_0822
Regulog: ArgR - Lactobacillaceae
Regulator type: Transcription factor
Regulation mode: repressor, activator
Size: 2 genes in 1 operons
Method: comparative genomics reconstruction; positions are relative to the first gene's start codon

Regulated operons:
Operon artPQ-artM
  Site: AATGTATAAAAATTCATA at -94 (score 5.2)
  artPQ (PEPE_1137): Arginine ABC transporter, substrate-binding and permease protein
  artM (PEPE_1136): Arginine ABC transporter, ATP-binding protein
